RHEA:15405: poly[(R)-3-hydroxyalkanoate] polymerase

Enzyme classification: EC 2.3.1.304, poly[(R)-3-hydroxyalkanoate] polymerase
Equation: (3R)-3-hydroxybutanoyl-CoA + [(3R)-hydroxybutanoate](n) = [(3R)-hydroxybutanoate](n+1) + CoA
Participants:
- (3R)-3-hydroxybutanoyl-CoA [(R)-3-hydroxybutanoyl-CoA(4−)]: CHEBI:57315; formula C25H38N7O18P3S, charge -4; SMILES C[C@@H](O)CC(=O)SCCNC(=O)CCNC(=O)[C@H](O)C(C)(C)COP(=O)([O-])OP(=O)([O-])OC[C@H]1O[C@@H](n2cnc3c(N)ncnc32)[C@H](O)[C@@H]1OP(=O)([O-])[O-]
- [(3R)-hydroxybutanoate](n): POLYMER:14464; formula HO(C4H6O2)n, charge (-1)(0)n; polymer of CHEBI:8298
- [(3R)-hydroxybutanoate](n+1): POLYMER:14465; formula HO(C4H6O2)n+1, charge (-1)(0)n+1; polymer of CHEBI:8298
- CoA [coenzyme A(4−)]: CHEBI:57287; formula C21H32N7O16P3S, charge -4; SMILES CC(C)(COP(=O)([O-])OP(=O)([O-])OC[C@H]1O[C@@H](n2cnc3c(N)ncnc32)[C@H](O)[C@@H]1OP(=O)([O-])[O-])[C@@H](O)C(=O)NCCC(=O)NCCS
Status: approved, chemically balanced.
Cross-references: EcoCyc RXN1-42; MetaCyc RXN1-42
Specific form of: [(R)-3-hydroxyalkanoate](n) + a (3R)-3-hydroxyacyl-CoA = [(R)-3-hydroxyalkanoate](n+1) + CoA (RHEA:66924)

Enzymes curated in Swiss-Prot (8 proteins, 8 organisms):
- Allochromatium vinosum (strain ATCC 17899 / DSM 180 / NBRC 103801 / NCIMB 10441 / D) (Chromatium vinosum): phaC, Poly(3-hydroxyalkanoate) polymerase subunit PhaC (P45370; experimental; PMID:7957260, PMID:9888824)
- Escherichia coli (strain K12): ydcS, Bifunctional polyhydroxybutyrate synthase / ABC transporter periplasmic binding protein (P76108; experimental; PMID:18640095)
- Synechocystis sp. (strain ATCC 27184 / PCC 6803 / Kazusa): phaC, Poly(3-hydroxyalkanoate) polymerase subunit PhaC (P73390; experimental; PMID:25629766)
- Azorhizobium caulinodans (strain ATCC 43989 / DSM 5975 / JCM 20966 / LMG 6465 / NBRC 14845 / NCIMB 13405 / ORS 571): phaC, Poly(3-hydroxyalkanoate) polymerase subunit PhaC (O66392; by similarity)
- Cupriavidus necator (strain ATCC 17699 / DSM 428 / KCTC 22496 / NCIMB 10442 / H16 / Stanier 337) (Ralstonia eutropha): phaC, Poly(3-hydroxyalkanoate) polymerase subunit PhaC (P23608; by similarity)
- Rhizobium etli (strain ATCC 51251 / DSM 11541 / JCM 21823 / NBRC 15573 / CFN 42): phaC, Poly(3-hydroxyalkanoate) polymerase subunit PhaC (Q52728; by similarity)
- Rhizobium meliloti (strain 1021) (Ensifer meliloti) (Sinorhizobium meliloti): phaC, Poly(3-hydroxyalkanoate) polymerase subunit PhaC (P50176; by similarity)
- Thiocystis violacea: phaC, Poly(3-hydroxyalkanoate) polymerase subunit PhaC (P45366; by similarity)

Literature: PMID:7957260, PMID:9888824, PMID:25629766
